HypE-S-cyanate (cpd36544) in ModelSEED biochemistry

formula C4H5N2O2RS, charge 0; SMILES *[NH2+][C@@H](CSC#N)C(=O)[O-]

Synonyms: S-cyanate-L-cysteinyl residue; [HypE]-S-cyanate; a [HypE hydrogenase maturation protein]-S-cyanyl-L-cysteine

MetaCyc HypE-S-cyanate; ChEBI 139127

Formed in:
- ATP + HypE-S-carboxamide <=> ADP + Phosphate + H+ + HypE-S-cyanate (rxn40504, EC 4.2.1.M8)
Consumed in:
- 2 HypE-S-cyanate + [HypC/HypD dimer]-Fe-CO <=> [HypCDE]-Fe(CO)(CN)2 (rxn57654)